cation efflux system protein involved in nickel and cobalt tolerance
KEGG ortholog K11331
Symbol: nrsC
EC: 3.2.1.17

## Pathways
Two-component system (map02020)

## Functional classification
Enzymes > 3. Hydrolases > 3.2  Glycosylases > 3.2.1  Glycosidases, i.e. enzymes that hydrolyse O- and S-glycosyl compounds > 3.2.1.17  lysozyme

## Genes in model organisms
Synechocystis sp. PCC 6803: slr0795

## Cross-references
COG: COG4678
GO: 0003796

## References
Lopez-Maury L et al. A two-component signal transduction system involved in nickel sensing in the cyanobacterium Synechocystis sp. PCC 6803. Mol Microbiol 43:247-56 (2002) doi:10.1046/j.1365-2958.2002.02741.x
Peca L et al. Characterization of the activity of heavy metal-responsive promoters in the cyanobacterium Synechocystis PCC 6803. Acta Biol Hung 58 Suppl:11-22 (2007) doi:10.1556/ABiol.58.2007.Suppl.2
